Organism: Homo sapiens

Regulation collected from pathway and interaction resources:
- E2F4 (Transcription factor E2F4) regulates transcription of [this gene product] [HTRIdb; PMID 17531812]
- FOXP3 (Forkhead box protein P3) regulates transcription of [this gene product] [HTRIdb; PMID 20554955]
- MYB (Transcriptional activator Myb) induces transcription of [this gene product] [TRRUST, DoRothEA confidence D; PMID 18033314]

Intercellular roles and location: intracellular
SignaLink pathways: Hedgehog

Target: CDO1
Identifier: Q16878
Protein name: Cysteine dioxygenase type 1